Pathway figure: Integration of activated transcription factors with the upstream signaling network during CB1R-induced neurite outgrowth
Paper: Design Logic of a Cannabinoid Receptor Signaling Network That Triggers Neurite Outgrowth. Kenneth D. Bromberg, et al. Science. ;320(5878):903-909. PMC2776723, Fig. 6
Text mining of the figure suggests these Homo sapiens genes: CEBPA, STAT1, STAT4, VDR, MYB, STAT3, NFYA, PAX6, CREB1, THRA, POR, HIVEP1, SRC, RUNX2

Caption: Integration of activated transcription factors with the upstream signaling network during CB1R-induced neurite outgrowth. (A) Pharmacological inhibition of transcription factor activation during CB1R stimulation. The Venn diagram (data from ) shows the inhibition of transcription factor activation by the PI3K inhibitor LY (blue), the MAPK pathway inhibitor PD (yellow), and the Src inhibitor PP2 (magenta). (B) Proposed decision logic for cell-state change during CB1R-stimulated neurite outgrowth. A set of three pOR gates connects the alpha subunits of Gi and Go (Gαi/o for clarity) and the Gβγ subunit to the kinases PI3K, Src, and MAPK. This study's results and the experimental literature () suggest that these gates are not true OR gates and are thus represented as pOR gates (see for details). Stacked below are three AND gates that connect the kinases to the transcription factors. The components and connections are in black. The gray arrows and gate symbols are in gray to denote information flow and the abstract nature of the pOR and AND gates.
